USA300HOU_pUSA300HOUMR0013 regulon
Staphylococcus aureus subsp. aureus USA300_TCH1516, Abasy Atlas

Targets (2):
- mecA (USA300HOU_0956), penicillin binding protein 2 prime
- USA300HOU_pUSA300HOUMR0011, beta-lactamase
